# IgA2 - Ig lambda 6 immunoglobulin complex, constant regions
Organism: Homo sapiens
Complex Portal accession: CPX-6966
Also called: IgA antibody complex
Assembly: Heterotetramer

Membrane-bound or secreted glycoprotein produced by B lymphocytes. In the recognition phase of humoral immunity, the membrane-bound immunoglobulins serve as receptors which, upon binding of a specific antigen, trigger the clonal expansion and differentiation of B lymphocytes into immunoglobulin-secreting plasma cells. Secreted immunoglobulins (also known as antibodies) mediate the effector phase of humoral immunity, which results in the elimination of bound antigens. IgA is the major immunoglobulin class in body secretions such as saliva and breast milk and protects mucosal surfaces from toxins, virus and bacteria by direct neutralization or by prevention of binding to the mucosal surface. Predominantly a monomer in serum, secretory IgA, is a dimer (sometimes trimer and tetramer) associated with a J-chain (P01591) and another polypeptide chain, the secretory component polymeric Ig receptor, PIGR (P01833-PRO_0000014901).

Properties: Immunoglobulins consist of two heavy (H) and two light (L) chain subunits. All subunits both contain extracellular constant and variable domains; the variable domains are omitted from this entry as they are unique to each B cell. The antigen binding site is formed by three regions of sequence variability (the complementarity determining regions, or CDRs) of one heavy chain pairing with the three CDRs of its associated light chain. The variable domains are assembled by a process called V-(D)-J rearrangement and can then be subjected to somatic hypermutations which, after exposure to antigen and selection, allow affinity maturation for a particular antigen. Thus, each immunoglobulin has two antigen binding sites with remarkable affinity for a specific antigen. The CH3 domains of IgA have short tailpieces to which the J-chain binds via disulfide bonds whilst the secretory component is disulfide bonded to one of the CH2 domains of the dimer.

Gene Ontology: plasma membrane (GO:0005886); adaptive immune response (GO:0002250); antigen binding (GO:0003823); immunoglobulin receptor binding (GO:0034987); B cell receptor signaling pathway (GO:0050853); extracellular space (GO:0005615); IgA immunoglobulin complex (GO:0071745)

Components:
1. IGHA2 (Immunoglobulin heavy constant alpha 2, UniProt P01877), 2 copies
2. IGLC6 (Immunoglobulin lambda constant 6, UniProt P0CF74), 2 copies

Reactome: R-HSA-1479277
Evidence: biological system reconstruction evidence based on inference from background scientific knowledge used in manual assertion (ECO:0005547)
References: PMID 20176268